SynGO synapse annotation of Lck
Organism: Rattus norvegicus
Type: Gene Ontology causal activity model
Rationale: Fig. 1. Lck protein tyrosine kinase is enriched in the PSD fraction. Literal: "The subcellular distribution of Src has been previously determined (Huang et al., 2001) and thus Src was used as a positive control in these experiments. The pattern of relative abundance of Lck and Lyn in the various subcellular fractions, as compared with the starting homogenate (H), was similar to that of Src (Fig. 1A). In contrast, the pattern of relative abundance of Yes was distinct from that of Src (Fig. 1A) but similar to that of Fyn (not illustrated).". Experimental description: Rat brains are used for the biochemical fractionation experiments. Literal from M&M: "2.1. Tissue preparation Subcellular fractionation was performed using methods modified from Huttner et al. (1983) and Lin et al. (1998). Briefly, adult male rat forebrain Dounce homogenate (H) was centrifuged at 1000g to remove nuclei and other large debris (pelleted in P1)."
Gene products: Lck

Annotated activities:
1. activity of Lck [cell fractionation, immunodetection assay, qualitative western immunoblotting: PMID 14529711]
   occurs in: postsynaptic specialization, intracellular component (part of glutamatergic synapse (part of brain)) [PMID 14529711]